EC 2.1.1.107, uroporphyrinogen-III C-methyltransferase (SABIO-RK enzyme)
Other names: S-adenosyl-L-methionine:uroporphyrinogen-III C-methyltransferase; uroporphyrinogen methyltransferase; uroporphyrinogen-III methyltransferase; adenosylmethionine-uroporphyrinogen III methyltransferase; S-adenosyl-L-methionine-dependent uroporphyrinogen III methylase; uroporphyrinogen-III methylase; SirA; CysG; CobA [ambiguous - see EC 2.5.1.17] SUMT; uroporphyrin-III C-methyltransferase (incorrect); S-adenosyl-L-methionine:uroporphyrin-III C-methyltransferase (incorrect)
Class: Transferases > Transferring one-carbon groups > Methyltransferases

Reactions measured:
- 2 S-Adenosyl-L-methionine + Uroporphyrinogen III <-> 2 S-Adenosyl-L-homocysteine + Precorrin 2
- NAD+ + Precorrin 2 <-> NADH + H+ + Sirohydrochlorin
- 2 S-Adenosyl-L-methionine + Uroporphyrin III <-> 2 S-Adenosyl-L-homocysteine + Sirohydrochlorin
- S-Adenosyl-L-methionine + Uroporphyrinogen III <-> S-Adenosyl-L-homocysteine + Precorrin 1
- S-Adenosyl-L-methionine + Heptacarboxyporphyrinogen III <-> S-Adenosyl-L-homocysteine + Methylated heptacarboxyporphyrinogen III
- S-Adenosyl-L-methionine + Hexacarboxyporphyrinogen III <-> S-Adenosyl-L-homocysteine + Methylated hexacarboxyporphyrinogen III
- S-Adenosyl-L-methionine + Pentacarboxyporphyrinogen III <-> S-Adenosyl-L-homocysteine + Methylated pentacarboxyporphyrinogen III
- S-Adenosyl-L-methionine + Uroporphyrinogen I <-> S-Adenosyl-L-homocysteine + Methylated uroporphyrinogen I
- S-Adenosyl-L-methionine + Reduced chlorin <-> S-Adenosyl-L-homocysteine + Methylated reduced chlorin